EC 1.97.1.4: [formate-C-acetyltransferase]-activating enzyme (BRENDA)
Reaction: S-adenosyl-L-methionine + dihydroflavodoxin + [formate C-acetyltransferase]-glycine = 5'-deoxyadenosine + L-methionine + flavodoxin semiquinone + [formate C-acetyltransferase]-glycin-2-yl radical + H+
Class: Oxidoreductases > Other oxidoreductases > Sole sub-subclass for oxidoreductases that do not belong in the other subclasses
Synonyms: PFL-glycine:S-adenosyl-L-methionine H transferase (flavodoxin-oxidizing, S-adenosyl-L-methionine-cleaving), Activase, pyruvate formate-lyase, Formate acetyltransferase activase, Pyruvate formate-lyase activase, Pyruvate formate-lyase activating enzyme, PFL-AE, Formate-lyase-activating enzyme, PFL activase, PFL-activating enzyme, PFL, pyruvate formate lyase activating enzyme, PFL activating enzyme, pyruvate formate-lyase-activating enzyme, PflA

Johnson, M.K.; Staples, C.R.; Duin, E.C.; Lafferty, M.E.; Duderstadt, R.E. Novel roles for Fe-S clusters in stabilizing or generating radical intermediates (1998), Pure Appl. Chem., 70, 939-946.
Organisms: Escherichia coli
Substrates and products: S-adenosyl-L-methionine + dihydroflavodoxin + formate acetyltransferase-glycine -> 5'-deoxyadenosine + methionine + flavodoxin + formate acetyltransferase-glycine-2-yl-radical
Metals and ions: Iron ([4Fe-4S]2+clusters at the subunit interface can undergoe reversible oxidative conversion to [2Fe-2S]2+clusters under conditions of incomplete anaerobicity)
Subunits: dimer (2 * 28000)
Molecular weight: 28000 Da (2 * 28000)

Weidner, G.; Sawers, G. Molecular characterization of the genes encoding pyruvate formate-lyase and its activating enzyme of Clostridium pasteurianum (1996), J. Bacteriol., 178, 2440-2444.
Organisms: Clostridium pasteurianum, Clostridium pasteurianum DSM 525
Substrates and products: S-adenosyl-L-methionine + dihydroflavodoxin + formate acetyltransferase-glycine -> 5'-deoxyadenosine + methionine + flavodoxin + formate acetyltransferase-glycine-2-yl-radical [Clostridium pasteurianum, Clostridium pasteurianum DSM 525]

Kulzer, R.; Pils, T.; Kappl, R.; Huttermann, J.; Knappe, J. Reconstitution and characterization of the polynuclear iron-sulfur cluster in pyruvate formate-lyase-activating enzyme. Molecular properties of the holoenzyme form (1998), J. Biol. Chem., 273, 4897-4903.
Organisms: Escherichia coli
Substrates and products: S-adenosyl-L-methionine + dihydroflavodoxin + formate acetyltransferase-glycine -> 5'-deoxyadenosine + methionine + flavodoxin + formate acetyltransferase-glycine-2-yl-radical
Metals and ions: Iron (contains an iron-sulfur cluster, most probably of the [4Fe-4S]type)
Variants: C102S (mutant enzymes C12S, C94S, C102S display full holoactivase activity, albeit absolute values are slightly lower, by a factor of 2 than the value of the wild type enzyme. Mutant enzymes C29S, C33S and C36S are catalytically incompetent); C12S (mutant enzymes C12S, C94S, C102S display full holoactivase activity, albeit absolute values are slightly lower, by a factor of 2 than the value of the wild type enzyme. Mutant enzymes C29S, C33S and C36S are catalytically incompetent); C29S (mutant enzymes C12S, C94S, C102S display full holoactivase activity, albeit absolute values are slightly lower, by a factor of 2 than the value of the wild type enzyme. Mutant enzymes C29S, C33S and C36S are catalytically incompetent); C33S (mutant enzymes C12S, C94S, C102S display full holoactivase activity, albeit absolute values are slightly lower, by a factor of 2 than the value of the wild type enzyme. Mutant enzymes C29S, C33S and C36S are catalytically incompetent); C36S (mutant enzymes C12S, C94S, C102S display full holoactivase activity, albeit absolute values are slightly lower, by a factor of 2 than the value of the wild type enzyme. Mutant enzymes C29S, C33S and C36S are catalytically incompetent); C94S (mutant enzymes C12S, C94S, C102S display full holoactivase activity, albeit absolute values are slightly lower, by a factor of 2 than the value of the wild type enzyme. Mutant enzymes C29S, C33S and C36S are catalytically incompetent)
Molecular weight: 28000 Da (gel filtration)

Frey, M.; Rothe, M.; Wagner, A.F.V.; Knappe, J. Adenosylmethionine-dependent synthesis of the glycyl radical in pyruvate formate-lyase by abstraction of the glycine C-2 pro-S hydrogen atom (1994), J. Biol. Chem., 269, 12432-12437.
Organisms: Escherichia coli
Reaction and mechanism: S-adenosyl-L-methionine + dihydroflavodoxin + [formate C-acetyltransferase]-glycine = 5'-deoxyadenosine + L-methionine + flavodoxin semiquinone + [formate C-acetyltransferase]-glycin-2-yl radical + H+ (the glycyl radical in pyruvate formate-lyase is produced by stereospecific abstraction of the pro-S hydrogen of Gly734 by the 5'-deoxyadenosine radical generated in the active center of the enzyme)
Substrates and products: S-adenosyl-L-methionine + dihydroflavodoxin + formate acetyltransferase-glycine -> 5'-deoxyadenosine + methionine + flavodoxin + formate acetyltransferase-glycine-2-yl-radical (the glycyl radical in pyruvate formate-lyase is produced by stereospecific abstraction of the pro-S hydrogen of Gly734 by the 5'-deoxyadenosine radical generated in the active center of the enzyme)
Inhibitors (-): peptides (peptides homologous to the Gly734 site of pyruvate formate-lyase that are active as substrates)

Wong, K.K.; Murray, B.W.; Lewisch, S.A.; Baxter, M.K.; Ridky, T.W.; Ulissi-DeMario, L.; Kozarich, J.W. Molecular properties of pyruvate formate-lyase activating enzyme (1993), Biochemistry, 32, 14102-14110.
Organisms: Escherichia coli
Substrates and products: S-adenosyl-L-methionine + dihydroflavodoxin + formate acetyltransferase-glycine -> 5'-deoxyadenosine + methionine + flavodoxin + formate acetyltransferase-glycine-2-yl-radical; S-adenosyl-L-methionine + dihydroflavodoxin + [pyruvate formate-lyase]-glycine <=> methionine + 5'-deoxyadenosine + [pyruvate formate-lyase]-glycine radical + flavodoxin
Metals and ions: Cobalt (Co(II) and Cu(II) can be reconstituted into the protein with similar stoichiometry); copper (Co(II) and Cu(II) can be reconstituted into the protein with similar stoichiometry); Iron (binds one Fe(II) per protein monomer. Co(II) and Cu(II) can be reconstituted into the protein with similar stoichiometry)
Inhibitors (-): Cd2+; Cu2+; Zn2+
KM: 0.0012 mM for [pyruvate formate-lyase]-glycine; 0.0028 mM for S-adenosyl-L-methionine
Localisation: inclusion body (insoluble)
Cloning: overexpression in Escherichia coli

Wagner, A.F.V.; Demand, J.; Schilling, G.; Pils, T.; Knappe, J. A dehydroalanyl residue can capture the 5'-deoxyadenosyl radical generated from S-adenosylmethionine by pyruvate formate-lyase-activating enzyme (1999), Biochem. Biophys. Res. Commun., 254, 306-310.
Organisms: Escherichia coli
Reaction and mechanism: S-adenosyl-L-methionine + dihydroflavodoxin + [formate C-acetyltransferase]-glycine = 5'-deoxyadenosine + L-methionine + flavodoxin semiquinone + [formate C-acetyltransferase]-glycin-2-yl radical + H+ (mechanism, a deoxyadenosyl radical intermediate, generated by the reductive cleavage of S-adenosylmethionine serves as the actual H atom abstracting species)
Substrates and products: a DELTAAla-containing peptide which lacks hydrogens at the 734-Calpha atom is recognized by the enzyme and is able to trap covalently the nucleophilic 5-deoxyadenosine radical; S-adenosyl-L-methionine + dihydroflavodoxin + formate acetyltransferase-glycine -> 5'-deoxyadenosine + methionine + flavodoxin + formate acetyltransferase-glycine-2-yl-radical

Conradt, H.; Hohmann-Berger, M.; Hohmann, H.P.; Blaschkowski, H.P.; Knappe, J. Pyruvate formate-lyase (inactive form) and pyruvate formate-lyase activating enzyme of Escherichia coli: isolation and structural properties (1984), Arch. Biochem. Biophys., 228, 133-142.
Organisms: Escherichia coli
Substrates and products: S-adenosyl-L-methionine + dihydroflavodoxin + formate acetyltransferase-glycine -> 5'-deoxyadenosine + methionine + flavodoxin + formate acetyltransferase-glycine-2-yl-radical (formate acetyltransferase-glycine is the inactive form of the enzyme; product: formate acetyltransferase-glycine-2-yl-radical is the active form of the enzyme)
Activators (+): contains a covalently bound chromophoric factor which has an optical absorptiion peak at 388 nm
Specific activity: 0.017 µmol/min/mg
Subunits: monomer (1 * 29500, SDS-PAGE)
Molecular weight: 29500 Da (1 * 29500, SDS-PAGE); 34000 Da (gel filtration)

R๖del, W.; Plaga, W.; Frank, W.; Knappe, J. Primary structures of Escherichia coli pyruvate formate-lyase and pyruvate-formate-lyase-activating enzyme deduced from the DNA nucleotide sequences (1988), Eur. J. Biochem., 177, 153-158.
Organisms: Escherichia coli
Substrates and products: S-adenosyl-L-methionine + dihydroflavodoxin + formate acetyltransferase-glycine -> 5'-deoxyadenosine + methionine + flavodoxin + formate acetyltransferase-glycine-2-yl-radical
Subunits: x * 28035, calculation from nucleotide sequence
Molecular weight: 28035 Da (x * 28035, calculation from nucleotide sequence)

Sawers, G.; Watson, G. A glycyl radical solution: oxygen-dependent interconversion of pyruvate formate-lyase (1998), Mol. Microbiol., 29, 945-954.
Organisms: Escherichia coli
Natural substrates and products: S-Adenosyl-L-methionine + dihydroflavodoxin + formate acetyltransferase-glycine -> ?
Substrates and products: the enzyme also activates an enzyme which has both pyruvate formate-lyase activity and 2-ketobutyrate formate-lyase activity; S-adenosyl-L-methionine + dihydroflavodoxin + formate acetyltransferase-glycine -> 5'-deoxyadenosine + methionine + flavodoxin + formate acetyltransferase-glycine-2-yl-radical

Hesslinger, C.; Fairhurst, S.A.; Sawers, G. Novel keto acid formate-lyase and propionate kinase enzynes are components of an anaerobic pathway in Escherichia coli that degrades L-threonine to propionate (1998), Mol. Microbiol., 27, 477-492.
Organisms: Escherichia coli
Substrates and products: the enzyme also activates an enzyme which has both pyruvate formate-lyase activity and 2-ketobutyrate formate-lyase activity; S-adenosyl-L-methionine + dihydroflavodoxin + formate acetyltransferase-glycine -> 5'-deoxyadenosine + methionine + flavodoxin + formate acetyltransferase-glycine-2-yl-radical

Asanuma, N.; Hino, T. Molecular characterization and expression of pyruvate formate-lyase-activating enzyme in a ruminal bacterium, Streptococcus bovis (2002), Appl. Environ. Microbiol., 68, 3352-3357.
Organisms: Streptococcus equinus
Protein: act (Q93UQ7)
Metals and ions: Fe2+ (required)
Subunits: monomer (1 * 29900, calculated, 1 * 30000, SDS-PAGE)
Molecular weight: 29900 Da (1 * 29900, calculated, 1 * 30000, SDS-PAGE); 30000 Da (gel filtration)

Broderick, J.B.; Henshaw, T.F.; Cheek, J.; Wojtuszewski, K.; Smith, S.R.; Trojan, M.R.; McGhan, R.M.; Kopf, A.; Kibbey, M.; Broderick, W.E. Pyruvate formate-lyase-activating enzyme: Strictly anaerobic isolation yields active enzyme containing a [3Fe-4S]+ cluster (2000), Biochem. Biophys. Res. Commun., 269, 451-456.
Organisms: Escherichia coli
Substrates and products: S-adenosyl-L-methionine + dihydroflavodoxin + formate acetyltransferase-glycine -> 5'-deoxyadenosine + methionine + flavodoxin + formate acetyltransferase-glycine-2-yl-radical
Metals and ions: Iron (2.8 mol per mol of enzyme, as (3Fe-4S)+ cluster)
Specific activity: 43 µmol/min/mg (25°C, pH 8.1)
Purification: using strictly anaerobic conditions

Krebs, C.; Broderick, W.E.; Henshaw, T.F.; Broderick, J.B.; Huynh, B.H. Coordination of adenosylmethionine to a unique iron site of the [4Fe-4S] of pyruvate formate-lyase activating enzyme: a moessbauer spectroscopic study (2002), J. Am. Chem. Soc., 124, 912-913.
Organisms: Escherichia coli
Reaction and mechanism: S-adenosyl-L-methionine + dihydroflavodoxin + [formate C-acetyltransferase]-glycine = 5'-deoxyadenosine + L-methionine + flavodoxin semiquinone + [formate C-acetyltransferase]-glycin-2-yl radical + H+ (4Fe-4S cluster is involved in catalysis by coordinating S-adenosyl-L-methionine)
Metals and ions: Iron (anaerobically purified enzyme, 4FE-4S cluster in a diamagnetic 2+ oxidation state)

Gelius-Dietrich, G.; Henze, K. Pyruvate formate lyase (PFL) and PFL activating enzyme in the chytrid fungus Neocallimastix frontalis: a free-radical enzyme system conserved across divergent eukaryotic lineages (2004), J. Eukaryot. Microbiol., 51, 456-463.
Organisms: Neocallimastix frontalis
Protein: Q6RFH6
Names used: PFL activating enzyme; PFL-AE; pyruvate formate lyase activating enzyme

Takahashi-Abbe, S.; Abe, K.; Takahashi, N. Biochemical and functional properties of a pyruvate formate-lyase (PFL)-activating system in Streptococcus mutans (2003), Oral Microbiol. Immunol., 18, 293-297.
Organisms: Streptococcus mutans
Substrates and products: S-adenosyl-L-methionine + NADH + formate acetyltransferase-glycine -> 5'-deoxyadenosine + methionine + NAD+ + formate acetyltransferase-glycine-2-yl-radical (product: 40% of activity with reduced methyl viologen); S-adenosyl-L-methionine + NADPH + formate acetyltransferase-glycine -> 5'-deoxyadenosine + methionine + NADP+ + formate acetyltransferase-glycine-2-yl-radical (95% of activity with reduced methyl viologen); S-adenosyl-L-methionine + reduced methyl viologen + formate acetyltransferase-glycine -> 5'-deoxyadenosine + methionine + methyl viologen + formate acetyltransferase-glycine-2-yl-radical
Specific activity: 105 µmol/min/mg (pH 6.8, 30°C)
Source tissue: culture condition:anaerobically-grown cell
Molecular weight: 40000 Da (gel filtration)
pH optimum: 6.8; 7.7 (20% of activity at pH 6.8)
pI: 7.8 (isoelectric focusing)
Storage: 4°C, presence of Fe(SO4)2(NH4)2 and dithiothreitol, relatively stable
Application: medicine (in dental plaque, under anaerobic conditions, enzyme is always kept active)

Sparling, R.; Islam, R.; Cicek, N.; Carere, C.; Chow, H.; Levin, D.B. Formate synthesis by Clostridium thermocellum during anaerobic fermentation (2006), Can. J. Microbiol., 52, 681-688.
Organisms: Acetivibrio thermocellus, Acetivibrio thermocellus 27405
Protein: enzyme activity is present in late log and stationary growth phase of cells grown on cellobiose [Acetivibrio thermocellus, Acetivibrio thermocellus 27405]

Atteia, A.; van Lis, R.; Gelius-Dietrich, G.; Adrait, A.; Garin, J.; Joyard, J.; Rolland, N.; Martin, W. Pyruvate formate-lyase and a novel route of eukaryotic ATP synthesis in Chlamydomonas mitochondria (2006), J. Biol. Chem., 281, 9909-9918.
Organisms: Chlamydomonas reinhardtii
Protein: induction of transcription by anaerobiosis and darkness, but little induction on protein level
Localisation: chloroplast; mitochondrion
Cloning: clone encodes a putative protein of 8532 amino acids

Peng, Y.; Veneziano, S.E.; Gillispie, G.D.; Broderick, J.B. Pyruvate formate-lyase, evidence for an open conformation favored in the presence of its activating enzyme (2010), J. Biol. Chem., 285, 27224-27231.
Organisms: Escherichia coli
Protein: pflA (P0A9N4)
Natural substrates and products: pyruvate formate-lyase-activating enzyme (PFL-AE) activates pyruvate formate-lyase by generating a catalytically essential radical on Gly-734 of pyruvate formate-lyase. PFL-AE shifts the closed/open formation of pyruvate formate-lyase to the open conformation, in which Gly-734 is more solvent-exposed and accessible to the PFL-AE active site
Function: metabolism (enzyme is activated by pyruvate formate-lyase-activating enzyme by generating a catalytically essential radical on residue Gly734. In the open conformation of the enzyme, the Gly734 residue is located not in its buried position in the enzyme active site but rather in a more solvent-exposed location. The presence of the activating enzyme increases the proportion of enzyme in the open conformation. The activating enzyme accesses residue Gly734 for direct hydrogen atom abstraction by binding to the Gly734 loop in the open conformation, thereby shifting the closed open equilibrium of the enzyme to the right); physiological function (pyruvate formate-lyase-activating enzyme (PFL-AE) activates pyruvate formate-lyase)
Subunits: model in which the enzyme can exist in either a closed conformation, with residue Gly734 buried in the active site and harboring a stable glycyl radical, or an open conformation, with Gly734 more solvent-exposed and accessible to the activating enzyme's active site
Cloning: over-expressed in Escherichia coli
Names used: PFL; PFL-AE; pyruvate formate-lyase-activating enzyme

Crain, A.V.; Broderick, J.B. Flavodoxin cofactor binding induces structural changes that are required for protein-protein interactions with NADP(+) oxidoreductase and pyruvate formate-lyase activating enzyme (2013), Biochim. Biophys. Acta, 1834, 2512-2519.
Organisms: Escherichia coli
Function: physiological function (holo-flavodoxin is capable of associating with NADP+-dependent flavodoxin oxidoreductase and pyruvate formate-lyase activating enzyme, whereas there is no detectable interaction between apo-flavodoxin. Holo-flavodoxin interacts with pyruvate formate-lyase activating enzyme with a dissociation constant of 23.3 microM)
Crystal structure: modeling of the complex between pyruvate formate-lyase activating enzyme and flavodoxin. In the pyruvate formate-lyase activating enzyme/flavodoxin complex, FMN is located 10.7 A from the [4Fe-4S] cluster in pyruvate formate-lyase activating enzyme. The flavodoxin binding site on pyruvate formate-lyase activating enzyme is the only location other than the pyruvate formate-lyase binding site where the [4Fe-4S] cluster is close to the surface of the enzyme, which would be necessary for efficient electron transfer
Names used: PFL-AE

Dey, A.; Peng, Y.; Broderick, W.E.; Hedman, B.; Hodgson, K.O.; Broderick, J.B.; Solomon, E.I. S K-edge XAS and DFT calculations on SAM dependent pyruvate formate-lyase activating enzyme: nature of interaction between the Fe4S4 cluster and SAM and its role in reactivity (2011), J. Am. Chem. Soc., 133, 18656-18662.
Organisms: Escherichia coli
Cofactors: S-adenosyl-L-methionine; [4Fe-4S]-center (an increase in pre-edge intensity is due to additional contributions from sulfide and thiolate of the Fe4S4 cluster into the C-S sigma* orbital. There is a backbonding interaction between the Fe4S4 cluster and C-S sigma* orbitals of S-adenosyl-L-methionine in this inner sphere complex. This backbonding is enhanced in the reduced form and this configurational interaction between the donor and acceptor orbitals facilitates the electron transfer from the cluster to S-adenosyl-L-methionine, that otherwise has a large outer sphere electron transfer barrier. The energy of the reductive cleavage of the C-S bond is sensitive to the dielectric of the protein in the immediate vicinity of the site as a high dielectric stabilizes the more charge separated reactant increasing the reaction barrier)

Crain, A.V.; Broderick, J.B. Pyruvate formate-lyase and its activation by pyruvate formate-lyase activating enzyme (2013), J. Biol. Chem., 289, 5723-5729.
Organisms: Escherichia coli
Substrates and products: S-adenosyl-L-methionine + dihydroflavodoxin + formate acetyltransferase-glycine -> 5'-deoxyadenosine + methionine + flavodoxin + formate acetyltransferase-glycine-2-yl-radical (the interaction with substrate formate C-acetyltransferase is very slow and rate-limited by large conformational changes. The enzyme binds S-adenosyl-L-methionine with the same affinity of about 0.006 mM regardless of the presence or absence of formate C-acetyltransferase. Activation of formate C-acetyltransferase in the presence of its substrate pyruvate or the analogue oxamate results in stoichiometric conversion of the [4Fe-4S]1+ cluster to the glycyl radical on formate C-acetyltransferase, however 3.7-fold less activation is achieved in the absence of these small molecules. Formate C-acetyltransferase, formate C-acetyltransferase activating enzyme, and S-adenosyl-L-methionine are essentially fully bound in vivo, whereas electron donor proteins are partially bound)

Zhang, Y.; Dai, Z.; Krivoruchko, A.; Chen, Y.; Siewers, V.; Nielsen, J. Functional pyruvate formate lyase pathway expressed with two different electron donors in Saccharomyces cerevisiae at aerobic growth (2015), FEMS Yeast Res., 15, fov024 .
Organisms: Escherichia coli
Protein: pflA (P0A9N4)
Natural substrates and products: S-adenosyl-L-methionine + dihydroflavodoxin + [formate C-acetyltransferase]-glycine -> 5'-deoxyadenosine + L-methionine + flavodoxin semiquinone + [formate C-acetyltransferase]-glycin-2-yl radical
Substrates and products: PFL-AE utilizes S-adenosylmethionine (SAM) and reduced flavodoxin as the cosubstrates to generate a 5'-deoxyadenosyl radical, which then activates PFL by abstracting a hydrogen atom from residue G734
Cofactors: Ferredoxin (can partly substitute for flavodoxin); flavodoxin (preferred cofactor); reduced flavodoxin serves as an electron donor and SAM as a cosubstrate for PFL-AE to generate a 5'-deoxyadenosyl radical, which is responsible for PFL activation; S-adenosyl-L-methionine
Variants: recombinant coexpression of the enzyme with pyruvate format lyase and flavodoxin or ferredoxin in Saccharomyces cerevisiae leads to over 20fold increased expression of endogenous formate dehydrogenases FDH1 and FDH2
Temperature optimum: 30 °C (assay at)
Cloning: gene pflA, coexpression of pyruvate formate lyase (PFL, gene pflB, UniProt ID P09373 ) with the pyruvate formate lyase activating enzyme, as well as with appropriate electron donors flavodoxin and ferredoxin (encoded by genes fldA and fdx, respectively), in a non-ethanol-producing Saccharomyces cerevisiae strain IMI076 lacking pyruvate decarboxylase and having a reduced glucose uptake rate due to a mutation in the transcriptional regulator Mth1, IMI076 (Pdc- MTH1-DELTAT ura3-52), plasmid maps, overview. Reduced flavodoxin is the preferred electron donor for PFL, but coexpression of either of the electron donors has a positive effect on growth under aerobic conditions. Subcloning in Escherichia coli strain DH5alpha. The PFL pathway can be functional at aerobic growth conditions in yeast when coexpressed with appropriate electron donors
Names used: PFL-AE; PflA; pyruvate formate lyase activating enzyme

Shisler, K.A.; Hutcheson, R.U.; Horitani, M.; Duschene, K.S.; Crain, A.V.; Byer, A.S.; Shepard, E.M.; Rasmussen, A.; Yang, J.; Broderick, W.E.; Vey, J.L.; Drennan, C.L.; Hoffman, B.M.; Broderick, J.B. Monovalent cation activation of the radical SAM enzyme pyruvate formate-lyase activating enzyme (2017), J. Am. Chem. Soc., 139, 11803-11813 .
Organisms: Escherichia coli
Protein: pflA (P0A9N4)
Substrates and products: S-adenosyl-L-methionine + 5-deazariboflavin + [formate C-acetyltransferase]-glycine -> 5'-deoxyadenosine + L-methionine + 5-deazariboflavin semiquinone + [formate C-acetyltransferase]-glycin-2-yl radical
Cofactors: S-adenosyl-L-methionine (pyruvate formate-lyase activating enzyme is a radical SAM enzyme. Conserved cysteines coordinate three irons of a [4Fe-4S] cluster, while SAM coordinates the fourth iron through its amino and carboxylate moieties)
Metals and ions: Fe2+ (conserved cysteines coordinate three irons of a [4Fe-4S] cluster, while SAM coordinates the fourth iron through its amino and carboxylate moieties); K+ (the presence and identity of the bound monovalent cation, requiring a K+ ion bound in the active site for optimal activity); enzyme PFL-AE binds a catalytically essential monovalent cation at its active site. PFL-AE is thus a type I M+-activated enzyme whose M+ controls reactivity by interactions with the cosubstrate, SAM, which is bound to the catalytic iron-sulfur cluster. PFL-AE in the absence of any simple monovalent cations has little or no activity, and among monocations, going down Group 1 of the periodic table from Li+ to Cs+, PFL-AE activity sharply maximizes at K+ and NH4+. Cation binding site structure, e.g. with Mg2+, Cs+, Ca2+, Tl+, Li+, Zn2+, K+, NH4+, and Na+, overview. Modeling of different cations bound to the cation binding site of the enzyme, negative Fo-Fc electron density appears when the site is modeled as potassium or calcium, more extensive positive Fo-Fc electron density is present in the site when modeled with water than when modeled with sodium or magnesium. Residue D104 is important for cation binding; Na+ (Na+ as the most likely ion present in the solved enzyme structures, and pulsed electron nuclear double resonance (ENDOR) demonstrates that the same cation site is occupied by 23Na in the solution state of the as isolated enzyme); [4Fe-4S] cluster (conserved cysteines coordinate three irons of a [4Fe-4S] cluster, while SAM coordinates the fourth iron through its amino and carboxylate moieties. In the absence of SAM, the signal from the [4Fe-4S]+ cluster changes with the presence and identity of the cation)
Function: evolution (pyruvate formate-lyase activating enzyme (PFL-AE) is a member of the large and diverse radical S-adenosyl-L-methionine (SAM) superfamily, members of which use an iron-sulfur cluster and SAM to initiate difficult radical transformations in all kingdoms of life. Radical SAM enzymes share a common CX3CX2C motif or variation thereof, and the conserved cysteines coordinate three irons of a [4Fe-4S] cluster, while SAM coordinates the fourth iron through its amino and carboxylate moieties); physiological function (pyruvate formate-lyase activating enzyme (PFL-AE) is a radical S-adenosyl-L-methionine (SAM) enzyme that installs a catalytically essential glycyl radical on pyruvate formate lyase)
Variants: D104A (site-directed mutagenesis, mutation of the cation binding site, the D104A variant has very low activity in presence of KCl compared to the wild-type, S-adenosyl-L-methionine does not bind well in this variant); D129A (site-directed mutagenesis, mutation of the cation binding site, the mutant retains the ability to bind cations, the variant binds M+ and SAM in a manner similar to wild-type)
pH optimum: 7.6 (assay at)
Temperature optimum: 30 °C (assay at)
Cloning: gene pflA, sequence comparisons, recombinant expression of wild-type and mutant enzymes in Escherichia coli strain BL21(DE3)
Purification: recombinant wild-type and mutant enzymes from Escherichia coli strain Bl21(DE3)
Names used: PFL-AE; Pyruvate formate-lyase activating enzyme

Crain, A.; Broderick, J. Pyruvate formate-lyase and its activation by pyruvate formate-lyase activating enzyme (2014), J. Biol. Chem., 289, 5723-5729 .
Organisms: Escherichia coli
Protein: pflA (P0A9N4)
Natural substrates and products: in vivo concentrations of the entire PFL system is calculated to estimate the amount of bound protein in the cell. PFL, PFL-AE, and S-adenosyl-L-methionine are essentially fully bound in vivo, whereas electron donor proteins are partially bound; S-adenosyl-L-methionine + dihydroflavodoxin + [formate C-acetyltransferase]-glycine -> 5'-deoxyadenosine + L-methionine + flavodoxin semiquinone + [formate C-acetyltransferase]-glycin-2-yl radical
Substrates and products: usage of an S-adenosyl-L-methionine binding assay to accurately determine the equilibrium constants for S-adenosyl-L-methionine binding to enzyme PFL-AE alone and in complex with substrate PFL, activation of PFL in the presence of its substrate pyruvate or the analogue oxamate results in stoichiometric conversion of the [4Fe-4S]1+ cluster to the glycyl radical on PFL. 3.7fold less activation is achieved in the absence of these small molecules, demonstrating that pyruvate or oxamate are required for optimal activation. For the assay, the enzyme PFL-AE is attached to a CM5 sensor chip using standard thiol coupling procedures; S-adenosyl-L-methionine + dihydroflavodoxin + [formate C-acetyltransferase]-glycine -> 5'-deoxyadenosine + L-methionine + flavodoxin semiquinone + [formate C-acetyltransferase]-glycin-2-yl radical (PFL dimer, photoreduced enzyme PFL-AE)
Cofactors: S-adenosyl-L-methionine
Metals and ions: [4Fe-4S] cluster (the [4Fe-4S] cluster of enzyme PFL-AE is coordinated by the cysteines of a conserved CX3CX2C motif, with the fourth unique iron coordinated by S-adenosyl-L-methionine. PFL-AE contains six cysteine residues (Cys12, Cys29, Cys33, Cys36, Cys94, Cys102) and only Cys29, Cys33, and Cys36 are involved in coordinating the iron sulfur cluster)
Activators (+): oxamate (pyruvate or oxamate are required for optimal activation); pyruvate (pyruvate or oxamate are required for optimal activation)
KM: kinetics and equilibrium constant for the enzyme's interaction with substrate PFL, the interaction is very slow and rate-limited by large conformational changes, circular dichroism study
Function: physiological function (PFL-AE is a radical S-adenosyl-L-methionine enzyme that utilizes an iron-sulfur cluster and S-adenosyl-L-methionine to activate pyruvate formate lyase (PFL) via pro-S hydrogen abstraction from Gly734)
Variants: for activity assay, the enzyme PFL-AE is attached to a CM5 sensor chip using standard thiol coupling procedures
pH optimum: 7.4 (assay at)
Temperature optimum: 25 °C (assay at)
Names used: PFL-AE; Pyruvate formate-lyase activating enzyme

Al-Bayati, F.A.; Kahya, H.F.; Damianou, A.; Shafeeq, S.; Kuipers, O.P.; Andrew, P.W.; Yesilkaya, H. Pneumococcal galactose catabolism is controlled by multiple regulators acting on pyruvate formate lyase (2017), Sci. Rep., 7, 43587 .
Organisms: Streptococcus pneumoniae
Protein: pflA (A0A0H2ZPG2)
Function: malfunction (mutation of either pflB, which codes for PFL, or pflA, which codes for pyruvate formate lyase activating enzyme, results in abrogation of mixed acid fermentation on galactose, and leads to a decrease in pneumococcal virulence); metabolism (multiple regulators control the transcription of pflA and pflB, some of these regulators are induced by galactose, their control over pflA and pflB is influenced by sodium formate, they exert regulatory influence on each other, and are required for pneumococcal colonization and virulence. Transcriptional profile of mutant DELTApflB compared to the wild-type D39 strain, expression of seven genes annotated as transcriptional regulators is either significantly up or downregulated in the mutant, overview. CcpA, GlnR, and GntR interact with the putative promoters of pflA and pflB, impact of formate on binding affinity of CcpA and GlnR); physiological function (pyruvate formate lyase (PFL), converting pyruvate to formate and acetyl-CoA, is the key enzyme for mixed acid fermentation. Active pyruvate formate lyase (PFL) synthesis is finely tuned, and feedback inhibition and activation involving the pyruvate formate lyase activating enzyme, are detected, analysis of the transcriptional regulation of gene pflA, overview. The pyruvate formate lyase activating enzyme (PFL-AE) is responsible for posttranslational activation of inactive PFL)
Expression: analysis of the transcriptional regulation of gene pflA, overview
Cloning: gene pflA, ligands CcpA, GlnR, and GntR interact with the putative promoters of pflA and pflB, CcpA and GlnR bind to promoters containing cre sites
Names used: PFL-AE; PflA; pyruvate formate lyase activating enzyme